Organism: Mus musculus
Source: miRTarBase
Content: experimentally tested microRNA to target interactions; genes are those of the organism named

Weak evidence from HITS-CLIP聽, PMID 24038734 (1):
- Ang (angiogenin, ribonuclease, RNase A family, 5)

microRNA: hsa-miR-4294
